MNXR134688: R06586

Reaction: UDP-alpha-D-kanosamine = UDP-3-oxo-alpha-D-glucose
Not balanced or not checked.
Compounds:
- UDP-alpha-D-kanosamine (MNXM5979; chebi:71964), C15H24N3O16P2, charge -1, SMILES [NH3+][C@@H]1[C@@H](O)[C@@H](OP(=O)([O-])OP(=O)([O-])OC[C@H]2O[C@@H](N3C=CC(=O)NC3=O)[C@H](O)[C@@H]2O)O[C@H](CO)[C@H]1O
- UDP-3-oxo-alpha-D-glucose (MNXM731131; chebi:71965), C15H20N2O17P2, charge -2, SMILES O=C1C=CN([C@@H]2O[C@H](COP(=O)([O-])OP(=O)([O-])O[C@H]3O[C@H](CO)[C@@H](O)C(=O)[C@H]3O)[C@@H](O)[C@H]2O)C(=O)N1

The same reaction in each source database:
- ModelSEED rxn04439 (R06586): UDP-3-ketoglucose = UDP-kanosamine
